Relations of Homo sapiens SPESP1 in Comparative Toxicogenomics Database, through Pathway Commons

SPESP1 is affected by doxorubicin [PMID 29803840]; rotenone [PMID 29955902]; silicon dioxide [PMID 25895662]; valproic acid [PMID 29154799].